EC 6.4.1.2: acetyl-CoA carboxylase (BRENDA) (part 15 of 18)
Reaction: ATP + acetyl-CoA + HCO3- = ADP + phosphate + malonyl-CoA

Post-translational modification:
- the enzyme is biotinylated; Pyricularia grisea, Ustilago maydis, Phytophthora infestans, Streptomyces coelicolor, Mus musculus, Escherichia coli, Homo sapiens, Rattus norvegicus, Saccharomyces cerevisiae, Hordeum vulgare, Arabidopsis thaliana, Schizosaccharomyces pombe, Oryza sativa, Toxoplasma gondii [Weatherly 2004, Diacovich 2004, Tong 2005]
- the enzyme is biotinylated at the biotinyl domain of subunit AccB by the biotin-[acetyl-CoA carboxylase] ligase BirA, EC 6.3.4.15; Escherichia coli [James 2004]
- phosphoprotein (ACC is inactivated by phosphorylation through AMP-activated protein kinase, AMPK, citrate treatment inhibits 75% of control hypothalamic AMPK phosphorylation during fasting, overview); Rattus norvegicus [Cesquini 2008]
- phosphoprotein (ACC is phosphorylated at Ser79 and thereby inactivated by AMP-activated protein kinase, AMPK, which is induced by UV light and H2O2. AMPK phosphorylates both isozymes of ACC, ACC1 and ACC2); Homo sapiens [Cao 2008]
- phosphoprotein (AMP-activated protein kinase phosphorylates and inactivates enzyme activity); Rattus norvegicus [Tomas 2002]
- phosphoprotein (AMP-activated protein kinase phosphorylates and inactivates enzyme activity in liver); Rattus norvegicus [Atkinson 2002]
- phosphoprotein (Acc1 and Acc2 can be phosphorylated by protein kinase A and cAMP depndent protein kinase, overview); Mus musculus, Homo sapiens, Rattus norvegicus [Tong 2005]
- phosphoprotein (Ser1263 of ACCA is phosphorylated in vivo, in a cell cycle-dependent manner, by the BRCA1 protein leading to reduced ACCA activity, the interaction between BRCA1 and ACCA is regulated during cell cycle progression, increased interaction occurs when the cells progress to G2/M, overview); Homo sapiens [Ray 2009]
- phosphoprotein (activated AMP-activated protein kinase, AMPK, phosphorylates and inhibits acetyl-CoA carboxylase, AMPK is itself regulated by reversible phosphorylation); Rattus norvegicus [Gybina 2008]
- phosphoprotein (down-regulates enzyme activity); Rattus norvegicus [Boone 2000]
- phosphoprotein (enzyme is phosphorylated and inactivated by AMP-activated protein kinase); Rattus norvegicus [Park 2002]
- phosphoprotein (phosphorylation decreases ACC2 catalytic activity whereas dephosphorylation activates the enzymatic function by 2fold. Recombinant protein expressed in Bombyx mori exhibits posttranslational phosphorylation); Homo sapiens [Hwang 2014]
- phosphoprotein (reversible phosphorylation has regulatory function, differential phosphorylation of isozymes, overview); Ovis aries, Homo sapiens, Mus musculus [Barber 2005]
- phosphoprotein (the enzyme in liver is regulated by reversible phosphorylation, differential phosphorylation of isozymes, overview); Rattus norvegicus [Barber 2005]

Variants:
- ACC2 knockout mutant mice are protected against diet-induced obesity and diabetes and show a 80% increased palmitate oxidation level in adipocytes which remains increased in presence of insulin, also the glucose oxidation is 2fold increased in mutant mice compared to wild-type mice; Mus musculus [Oh 2005]
- ACC2-deficient mice show continous fatty acid oxidation and reduced body weight and body fat; Mus musculus [Tong 2005]
- a constructed truncation mutant of subunit AccB comprising the 68 N-terminal residues is sufficient for negative regulation of accBC operon transcription, an accA and accB null mutant strain expressing the accB gene of Rhizobium trifolii is not reduced in growth under conditions that result in highly reduced growth for the wild-type strain; Escherichia coli [James 2004]
- construction and isolation of mutant a strain resistant to moiramide B derivative (E)-3-benzo[1,3]dioxol-5-yl-N-[(S)-2-[(S)-2-methyl-1-((3R,4S)-4-methyl-2,5-dioxo-pyrrolidine-3-carbonyl)-propylcarbamoyl]-1-phenyl-ethyl]-acrylamide; Escherichia coli [Freiberg 2004]
- construction of transgenic potato plants by overexpression of the Arabidopsis thaliana isozyme ACC1 in the amyloplast of Solanum tuberosum tubers leads to an increased fatty acid synthesis and a 5fold increased amount of triacylglycerol in the tubers; Arabidopsis thaliana [Klaus 2004]
- construction of transgenic potato plants by overexpression of the Arabidopsis thaliana isozyme ACC1 in the amyloplast of tubers leads to an increased fatty acid synthesis and a 5fold increased amount of triacylglycerol in the tubers, up to 10fold increased enzyme activity in transgenic plants; Solanum tuberosum [Klaus 2004]
- deletion of downstream sequences affects the response to 3,5,3'-triiodothyronine; Gallus gallus [Zhang 2001]
- deletion of the N-terminal 148 hydrophobic amino acids to enhance the solubility of heterologous protein expressed in Bomby mori. Expression of the deletion mutant leads to a high yield of recombinant protein; Homo sapiens [Hwang 2014]
- deletion of the alpha-helical hairpin (alpha8-alpha9, residues 940-972) in domain AC1 or the beta4A-beta4B loop in the C domain of carboxyltransferase (residues 1902-1916) abolishes the catalytic activity; Saccharomyces cerevisiae [Wei 2015]
- downregulation of the enzyme by siRNA transfected into the INS-1-derived cell line 832/13 affects insulin secretion, the enzyme activity in 832/13 cells and islets is reduced by 46-80% compared to the untreated cells, and glucose-stimulated insulin secretion is reduced by 70% in 832/13 cells and by 33% in islets, phenotypes, overview; Rattus norvegicus [Ronnebaum 2008]
- enzyme deletion is lethal; Saccharomyces cerevisiae [Tong 2005]
- five mutant ACCase isoforms in black-grass: Leu1781, Cys2027, Asn2041, Gly2078, and Ala2096, genotyping, overview; Alopecurus myosuroides [Petit 2010]
- formation of chimeric complexes with subunits, wild-type and mutant D422I, of the propionyl-CoA carboxylase, PCC, EC 6.4.1.3, and with mutant subunit AccB I420D of the acetyl-CoA carboxylase; Streptomyces coelicolor [Diacovich 2004]
- missense mutation of the biotin carboxylase domain located at the active site disrupts catalysis; Arabidopsis thaliana [Tong 2005]
- mutants of genes HFA1 and ACC1 shows different phenotypes and the enzymes cannot complement each other, the mitochondrial enzyme Hfa1p disruption mutant strain shows about 90% reduced lipoic acid concentration and does not grow on lactate or glycerol, complementation of hfa1 null mutants require full length HFA1 DNA including the mitochondrial targeting sequence, without the sequence the cDNA encoding the mitochondrial enzyme can complement the cytoplasmic acc1-defective mutant, overview; Saccharomyces cerevisiae [Hoja 2004]
- mutations gurke, gk-SC allele, and pasticcino3, pas3-1 and pas3-2 alleles, affect cell division and the bilateral symmetry due to severe defects in the apical region, the mutations are allelic to the lethal acc1 mutation, acc1-1 and acc1-2 alleles, leading to a similar phenotype in embryos, altered fatty acid composition, the phenotype can be partially complemented by malonate, overview; Arabidopsis thaliana [Baud 2004]
- C2088A (mutation endowing clethodim resistance); Lolium rigidum [Yu 2007]
- C5493T (the single nucleotide polymorphism is associated with fat yield but not with a structural change in the enzyme); Capra hircus [Federica 2008]
- D2078G (mutation endowing clethodim resistance); Lolium rigidum [Yu 2007]
- D2078G (naturally occuring mutation that confers resistance to ACCase inhibitors fenoxaprop, clodinafop, haloxyfop, cycloxydim, clethodim); Alopecurus myosuroides [Delye 2008]
- G196S (construction and isolation of a mutant strain less sensitive to moiramide B derivative (E)-3-benzo[1,3]dioxol-5-yl-N-[(S)-2-[(S)-2-methyl-1-((3R,4S)-4-methyl-2,5-dioxo-pyrrolidine-3-carbonyl)-propylcarbamoyl]-1-phenyl-ethyl]-acrylamide compared to the wild-type strain); Staphylococcus aureus [Freiberg 2004]
- G199S (construction and isolation of a mutant strain less sensitive to moiramide B derivative cpd2 compared to the wild-type strain); Bacillus subtilis [Freiberg 2004]
- G2096A (naturally occuring mutation that confers resistance to ACCase inhibitors fenoxaprop, clodinafop and haloxyfop, and probably also to clethodim); Alopecurus myosuroides [Delye 2008]
- I1781L (mutation endowing clethodim resistance); Lolium rigidum [Yu 2007]
- I1781L (naturally occuring mutation that confers resistance to ACCase inhibitors fenoxaprop, clodinafop and haloxyfop, and to cycloxydim, and probably also to clethodim); Alopecurus myosuroides [Delye 2008]
- I1781L (resistant to sethoxydim); Lolium rigidum [Zhang 2006]
- I1781L/W2027C/I2041N/D2078G/G2096A (naturally occuring mutant ACCase isoforms in Alopecurus myosuroides show resistance to five ACCase inhibitors, i.e. fenoxaprop, clodinafop, haloxyfop, cycloxydim, clethodim, phenotypes, overview); Alopecurus myosuroides [Delye 2008]
- I2041N (naturally occuring mutation that confers resistance to ACCase inhibitors fenoxaprop, clodinafop and haloxyfop); Alopecurus myosuroides [Delye 2008]
- I420D (site-directed mutagenesis of AccB, exchange of a single amino acid results in interconversion of substrate specificity of acetyl-CoA carboxylase ACC and propionyl-CoA carboxylase, PCC, EC 6.4.1.3, thus the mutant enzyme does not utilize acetyl-CoA as a substrate, but propionyl-CoA); Streptomyces coelicolor [Diacovich 2004]
- K73E (mutation in the biotin carboxylase domain dimer interface, loss of catalytic activity); Saccharomyces cerevisiae [Wei 2015]
- K73R (the mutant shows resistance to soraphen A); Saccharomyces cerevisiae [Shen 2004]
- L1705I (site-directed mutagenesis, the mutant enzyme shows 100fold decreased activity and 10fold increased Km for malonyl-CoA, but unaltered Ki for haloxyfop compared to the wild-type enzyme); Saccharomyces cerevisiae [Zhang 2004a]
- L1705I/V1967I (site-directed mutagenesis, the mutant enzyme shows 100fold decreased activity and 10fold increased Km for malonyl-CoA, but unaltered Ki for haloxyfop compared to the wild-type enzyme); Saccharomyces cerevisiae [Zhang 2004a]
- L1705I/V1967I (the mutant is not more sensitive to FOP herbicides than the wild-type enzyme); Saccharomyces cerevisiae [Tong 2005]
- P1760S/I1762L/M1765V/E1919Q/P1920A/H1925F/Q2028E/M2030T/G2032E (humanized mutant of yeast CT domain is generated by replacing nine active site residues of yeast CT domain with corresponding human ACC2 CT domain residues. This humanized yeast CT domain (yCT-H9) exhibits an inhibitor sensitivity profile similar to that of human ACC while maintaining high recombinant expression yields and robust crystallizability); Saccharomyces cerevisiae [Rajamohan 2011]
- Q1756E (resistant to sethoxydim); Lolium rigidum [Zhang 2006]
- Q608 (mutation has little effect on catalysis); Saccharomyces cerevisiae [Wei 2015]
- R656E (mutation has little effect on catalysis); Saccharomyces cerevisiae [Wei 2015]
- R76E (mutation in the biotin carboxylase domain dimer interface, loss of catalytic activity); Saccharomyces cerevisiae [Wei 2015]
- S1263A (site-directed mutagenesis); Homo sapiens [Ray 2009]
- V1967I (site-directed mutagenesis, the mutant enzyme shows 100fold decreased activity and 10fold increased Km for malonyl-CoA, but unaltered Ki for haloxyfop compared to the wild-type enzyme); Saccharomyces cerevisiae [Zhang 2004a]
- W2027C (naturally occuring mutation that confers resistance to ACCase inhibitors fenoxaprop, clodinafop and haloxyfop); Alopecurus myosuroides [Delye 2008]
- W487A (mutation in the biotin carboxylase domain dimer interface, loss of catalytic activity); Saccharomyces cerevisiae [Wei 2015]

Subunits:
- 4 component polypeptides: 1. Biotin carrier protein, MW 170000, 2. biotin carboxylase, which assembles as a dimer of two 49000 MW subunits, 3. and 4. the alpha-subunit and beta-subunit of carboxyl transferase, which assemble as a 130000 MW alpha2beta2 tetramer; Escherichia coli [Brownsey 1997]
- MW of biotin carboxylase subunit of acetyl-CoA carboxylase: 16688, calculation from nucleotide sequence; Escherichia coli [Li 1992]
- a large, multi-domain enzyme; Hordeum vulgare, Arabidopsis thaliana, Schizosaccharomyces pombe, Oryza sativa [Tong 2005]
- a large, multi-domain enzyme, domain organization, structure analysis, overview; Saccharomyces cerevisiae [Tong 2005]
- a large, multi-domain single polypeptide enzyme which forms complexes of several protomers, domain organization, overview, polymerization is promoted by citrate, isocitrate, malonate, sulfate, and phosphate, while long-chain fatty acids promote the complex dissociation; Homo sapiens [Tong 2005]
- a large, multi-domain single polypeptide enzyme which forms complexes of several protomers, overview, polymerization is promoted by citrate, isocitrate, malonate, sulfate, and phosphate, while long-chain fatty acids promote the complex dissociation; Mus musculus, Rattus norvegicus [Tong 2005]
- domain structure and organization of the isozyme, evolution and functional domains, overview; Rattus norvegicus [Barber 2005]
- domain structure and organization, evolution and functional domains, overview; Homo sapiens, Mus musculus [Barber 2005]
- domain structure determination of beta-subunit encoded by accD, the enzyme contains five motifs at the C-terminus but none at the N-terminus, overview; Solanum tuberosum [Lee 2004]
- domain structure, evolution and functional domains, overview; Escherichia coli, Saccharomyces cerevisiae [Barber 2005]
- multisubunit complex consisting of a 1. biotin carboxylase subunit, 2. a biotin-carboxyl carrier protein, 3. carboxyltransferase alpha- and beta-subunits; Arabidopsis sp. [Bao 1997]
- multisubunit enzyme consisting of biotin carboxylase, biotin carboxyl carrier protein and the alpha and beta subunits of carboxyltransferase; Pisum sativum [Reverdatto 1999]
- multisubunit enzyme consisting of biotin carboxylase, biotin carboxyl carrier protein and the alpha and beta subunits of carboxyltransferase, protein dissociates into two complexes in presence of 0.5 M KCl, when subunit complexes of biotin carboxylase and biotin carboxyl carrier protein and alpha and beta subunits of carboxyltransferase are expressed separately the activity of full size protein can be achieved by mixing the enzyme subunit complexes; Glycine max [Reverdatto 1999]
- plants possess a homomeric single polypeptide enzyme form in the cytosol, and a heterotetrameric plastidic enzyme form; Pisum sativum, Nicotiana tabacum, Arabidopsis thaliana, Brassica napus [Sasaki 2004]
- plastid-localized enzyme, 4 different types of subunits: 1. biotin carboxyl carrier subunit, 2. biotin carboxylase subunit, 3. alpha-subunit of carboxyltransferase, 4. beta-subunit of carboxyltransferase; Arabidopsis thaliana [Choi 1997]
- structure-activity relationship, overview; Mus musculus [Shinde 2008]
- the alpha- and beta-subunits of the carboxyltransferase domain are shared with the propionyl-CoA carboxylase, EC 6.4.1.3; Streptomyces coelicolor [Tong 2005]
- the core catalytic beta-subunit is a homohexameric complex of 360 kDa, structure overview, the dimeric interaction is crucial for enzyme catalysis, stability, and substrate specificity, interaction between alpha- and beta-subunits, overview; Streptomyces coelicolor [Diacovich 2004]
- x * 105000 + x * 210000, SDS-PAGE; Petroselinum crispum [Egin-Buhler 1980]
- x * 110000, ultracentrifugation in presence of 6 M guanidine hydrochloride and 0.1 M 2-mercaptoethanol; Rattus norvegicus [Inoue 1975]
- x * 12000 + x * 47000 + x * 57000 + x * 72000, SDS-PAGE + 1% mercaptoethanol; Persea americana [Mohan 1980]
- x * 200000, SDS-PAGE; Solanum tuberosum [Klaus 2004]
- x * 200000, recombinant enzyme, SDS-PAGE; Arabidopsis thaliana [Klaus 2004]
- x * 21000 + x * 31000 + x * 41000, phenol/acetic acid/urea gel; Hordeum vulgare [Hellyer 1986]
- x * 210000, SDS-PAGE; Pisum sativum [Bettey 1992]
- x * 219000, acety-CoA carboxylase II, SDS-PAGE; Zea mays [Egli 1993]
- x * 220000, SDS-PAGE; Brassica napus [Hellyer 1986, Slabas 1985]
- x * 227000, SDS-PAGE acetyl-CoA carboxylase I, SDS-PAGE; Zea mays [Egli 1993]
- x * 230000, SDS-PAGE; Yarrowia lipolytica, Rattus norvegicus [Mishina 1981, Tanabe 1981]
- x * 238000, SDS-PAGE; Anser anser [Rainwater 1982]
- x * 240000, SDS-PAGE; Triticum aestivum [Hellyer 1986]
- x * 240000-260000, SDS-PAGE of enzyme dissociated in 1% SDS, 8 M urea and 5 mM DTT; Rattus norvegicus [Ahmad 1981]
- x * 242530, calculation from nucleotide sequence; Ustilago maydis [Bailey 1995]
- x * 250000, SDS-PAGE; Homo sapiens [Spencer 2011]
- x * 250593, calculation from nucleotide sequence; Saccharomyces cerevisiae [Al-Feel 1992]
- x * 251000, calculation from nucleotide sequence; Arabidopsis sp. [Roesler 1994]
- x * 252000, SDS-PAGE; Oryctolagus cuniculus [Hardie 1978]
- x * 265000, adipose tissue, SDS-PAGE; Rattus norvegicus [Trumble 1995]
- x * 265000, and a minor band at 280000 MW, liver, SDS-PAGE; Rattus norvegicus [Trumble 1995]
- x * 265000, liver, SDS-PAGE; Rattus norvegicus [Thampy 1989]
- x * 265000-280000, exist minimally as dimers under non-denaturing conditions. When activated by dicarboxylic acids and tricarboxylic acids, which induce aggregation into elongated polymers it consists of 5-20 dimers. Two major form of animal acety-CoA carboxylase: ACC1 is the 265000 MW ACC-alpha-isoform, ACC-2 is the 275000-280000 MW ACC-beta-isoform; Metazoa [Brownsey 1997]
- x * 272000, and a minor band at 265000 MW, hindlimb muscle, SDS-PAGE; Rattus norvegicus [Trumble 1995]
- x * 279380, calculation from nucleotide sequence; Homo sapiens [Abu-Elheiga 1997]
- x * 280000, heart, SDS-PAGE; Rattus norvegicus [Thampy 1989]
- x * 40000, 9686 enzyme, SDS-PAGE; Glycine max [Charles 1986a]
- x * 58000 + x * 65000 + x * 240000, SDS-PAGE; Glycine max [Charles 1986a]
- x * 65000, recombinant BC domain, SDS-PAGE; Ustilago maydis [Weatherly 2004]
- x * 98000 + x * 240000, SDS-PAGE; Triticum aestivum [Egin-Buhler 1980]
- x * about 200000, SDS-PAGE; Trypanosoma brucei [Vigueira 2011]
- x * about 243000, estimated from amino acid sequence; Trypanosoma brucei [Vigueira 2011]
- dimer (2 * 206000, SDS-PAGE); Lolium multiflorum [Evenson 1994]
- dimer (2 * 210000-250000, homomeric cytosolic enzyme form, SDS-PAGE); Pisum sativum [Sasaki 2004]
- dimer (2 * 220000, SDS-PAGE); Petroselinum crispum, Pisum sativum [Egin-Bühler 1983, Dehaye 1994]
- dimer (2 * 220000, non-mesophyll chloroplast isoform, SDS-PAGE); Zea mays [Herbert 1994]
- dimer (2 * 230000, mesophyll chloroplast isoform, SDS-PAGE); Zea mays [Herbert 1994]
- dimer (2 * 230000, nonidentical, SDS-PAGE. The enzyme exists as a protomer of 480000 MW and as polymeric filaments); Gallus gallus [Mackall 1978]
- dimer (2 * 250000, SDS-PAGE); Hordeum vulgare [Focke 2003]
- dimer (homomeric cytosolic and plastidic enzyme form); Triticum aestivum, Oryza sativa [Sasaki 2004]
- dimer (homomeric cytosolic enzyme form); Nicotiana tabacum, Arabidopsis thaliana, Brassica napus [Sasaki 2004]
- dimer (wild-type enzyme, and L1705I and V1967I mutant enzymes, light scattering); Saccharomyces cerevisiae [Zhang 2004a]
- dodecamer (4 * 62000 + 4 * 59000 + 4 * 20000, SDS-PAGE); Acidianus brierleyi [Chuakrut 2003a]
- heteromer (the enzyme is composed of four subunits: biotin carboxyl carrier protein, biotin carboxylase, alpha-carboxyltransferase, and beta-carboxyltransferase); Arabidopsis thaliana [Li 2011]
- homotrimer (4 * 62000 + 4 * 59000 + 4 * 20000, SDS-PAGE); Acidianus brierleyi [Chuakrut 2003b]
- monomer (1 * 265000, isozyme Acc1); Homo sapiens [Barber 2005]
- monomer (1 * 265000, isozyme Acc1, 1 * 280000, isozyme Acc2); Homo sapiens [Tong 2005]
- monomer (1 * 265000-270000, isozyme Acc1); Rattus norvegicus, Mus musculus [Barber 2005]
- monomer (1 * 280000, isozyme Acc2); Homo sapiens [Barber 2005]
- multimer; Myxococcus xanthus [Kimura 2000]
- multimer (most likely (alpha,beta,gamma)4 composition, two large subunits of 57000 Da: biotin carboxylase (alpha subunit) and carboxyl transferase (gamma subunit), 18600 Da biotin carrier protein (beta subunit)); Chloroflexus aurantiacus, Sulfuracidifex metallicus, Metallosphaera sedula [Hugler 2003]
- octamer (8 * 60000-610000, SDS-PAGE); Zea mays [Nikolau 1984]
- oligomer; Toxoplasma gondii [Tong 2005]
- oligomer (subunit organization, overview); Streptomyces coelicolor [Tong 2005]
- oligomer (subunit organization, structure analysis, overview); Escherichia coli [Tong 2005]
- oligomer (x * 74000, alpha-subunit, + x * 45000, beta-subunit, SDS-PAGE); Rhizobium etli [Dunn 2004]
- polymer; Rattus norvegicus [Hardie 1981]
- polymer (x * 240000-260000, SDS-PAGE, polymeric form shows filamentous structure); Rattus norvegicus [Ahmad 1978]
- polymer (x * 250000, SDS-PAGE, 2 polymeric forms of MW 2000000 Da, and MW 10000000 Da); Rattus norvegicus [Thampy 1988]
- polymer (x * 252000, linear polymers of MW several million); Oryctolagus cuniculus [Hardie 1981]

References:
[Li 1992] Li, S.J.; Cronan, J.E. The gene encoding the biotin carboxylase subunit of Escherichia coli acetyl-CoA carboxylase (1992), J. Biol. Chem., 267, 855-863.
[Bao 1997] Bao, X.; Shorrosh, B.S.; Ohlrogge, J.B. Isolation and characterization of an Arabidopsis biotin carboxylase gene and its promoter (1997), Plant Mol. Biol., 35, 539-550.
[Thampy 1988] Thampy, K.G.; Wakil, S.J. Regulation of acetyl-coenzyme A carboxylase. I. Purification and properties of two forms of acetyl-coenzyme A carboxylase from rat liver (1988), J. Biol. Chem., 263, 6447-6453.
[Hellyer 1986] Hellyer, A.; Bambridge, H.E.; Slabas, A.R. Plant acetyl-CoA carboxylase (1986), Biochem. Soc. Trans., 14, 565-568.
[Charles 1986a] Charles, D.J.; Cherry, J.H. Purification and characterization of acetyl-CoA carboxylase from developing soybean seeds (1986), Phytochemistry, 25, 1067-1071.
[Slabas 1985] Slabas, A.R.; Hellyer, A. Rapid purification of a high molecular weight subunit polypeptide form of rape seed acetyl CoA carboxylase (1985), Plant Sci., 39, 177-182.
[Nikolau 1984] Nikolau, B.J.; Hawke, J.C. Purification and characterization of maize leaf acetyl-coenzyme A carboxylase (1984), Arch. Biochem. Biophys., 228, 86-96.
[Egin-Bühler 1983] Egin-Bühler, B.; Ebel, J. Improved purification and further characterization of acetyl-CoA carboxylase from cultured cells of parsley (Petroselinum hortense) (1983), Eur. J. Biochem., 133, 335-339.
[Rainwater 1982] Rainwater, D.L.; Kolattukudy, P.E. Purification and characterization of acyl-CoA carboxylase from the goose uropygial gland which produces multimethyl-branched acids and evidence for its identity with avian acetyl-CoA carboxylase (1982), Arch. Biochem. Biophys., 213, 372-383.
[Mishina 1981] Mishina, M.; Kamiryo, T.; Numa, S. Acetyl-CoA carboxylase from Candida lipolytica. EC 6.4.1.2 Acetyl-CoA:carbon-dioxide ligase (ADP-forming) (1981), Methods Enzymol., 71, 37-44.
[Hardie 1981] Hardie, D.G.; Guy, P.S.; Cohen, P. Acetyl-CoA carboxylase and fatty acid synthase from lactating rabbit and rat mammary gland (1981), Methods Enzymol., 71, 26-33.
[Ahmad 1981] Ahmad, F.; Ahmad, P.M. Acetyl-CoA carboxylase from rat mammary gland (including an additional step yielding fatty acid synthase) (1981), Methods Enzymol., 71, 16-26.
[Tanabe 1981] Tanabe, T.; Nakanishi, S.; Hashimoto, T.; Ogiwara, H.; Nikawa, J.I.; Numa, S. Acetyl-CoA carboxylase from rat liver. EC 6.4.1.2 Acetyl-CoA:carbon-dioxide ligase (ADP-forming) (1981), Methods Enzymol., 71, 5-16.
[Egin-Buhler 1980] Egin-Buhler, B.; Loyal, R.; Ebel, J. Comparison of acetyl-CoA carboxylases from parsley cell cultures and wheat germ (1980), Arch. Biochem. Biophys., 203, 90-100.
[Hardie 1978] Hardie, D.G.; Cohen, P. Purification and physicochemical properties of fatty acid synthetase and acetyl-CoA carboxylase from lactating rabbit mammary gland (1978), Eur. J. Biochem., 92, 25-34.
[Mackall 1978] Mackall, J.C.; Lane, M.D.; Leonard, K.R.; Pendergast, M.; Kleinschmidt, A.K. Subunit size and paracrystal structure of avian liver acetyl-CoA carboxylase (1978), J. Mol. Biol., 123, 595-606.
[Ahmad 1978] Ahmad, F.; Ahmad, P.M.; Pieretti, L.; Watters, G.T. Purification and subunit structure of rat mammary gland acetyl coenzyme A carboxylase (1978), J. Biol. Chem., 253, 1733-1737.
[Inoue 1975] Inoue, H.; Lowenstein, J.M. Acetyl coenzyme A carboxylase from rat liver (1975), Methods Enzymol., 35B, 3-11.
[Mohan 1980] Mohan, S.B.; Kekwick, R.G.O. Acetyl-coenzyme A carboxylase from avocado (Persea americana) plastids and spinach (Spinacia oleracea) chloroplasts (1980), Biochem. J., 187, 667-676.
[Choi 1997] Choi, J.K.; Ke, J.; McKean, A.L.; Weaver, L.M.; Wen, T.N.; Sun, J.; Diez, T.; Yu, F.; Guan, X.; Wurtele, E.S.; Nikolau, B.J. Molecular biology of biotin-containing enzymes required in lipid metabolism (1997), Physiol. Biochem. Mol. Biol. Plant Lipids (Proc. Int. Symp. Plant Lipids), 12, 363-367.
[Egli 1993] Egli, M.A.; Gegenbach, B.G.; Gronwald, J.W.; Somers, D.A.; Wyse, D.L. Characterization of maize acetyl-coenzyme A carboxylase (1993), Plant Physiol., 101, 499-506.
[Bettey 1992] Bettey, M.; Ireland, R.J.; Smith, A.M. Purification and characterization of acetyl CoA carboxylase from developing pea embryos (1992), J. Plant Physiol., 140, 513-520.
[Evenson 1994] Evenson, K.J.; Gronwald, J.W.; Wyse, D.L. Purification and characterization of acetyl-coenzyme A carboxylase from diclofop-resistant and -susceptible Lolium multiflorum (1994), Plant Physiol., 105, 671-680.
[Thampy 1989] Thampy, K.G. Formation of malonyl coenzyme A in rat heart. Identification and purification of an isozyme of A carboxylase from rat heart (1989), J. Biol. Chem., 264, 17631-17634.
[Brownsey 1997] Brownsey, R.W.; Zhande, R.; Boone, A.N. Isoforms of acetyl-CoA carboxylase: structures, regulatory properties and metabolic functions (1997), Biochem. Soc. Trans., 25, 1232-1238.
[Trumble 1995] Trumble, G.E.; Smith, M.A.; Winder, W.W. Purification and characterization of rat skeletal muscle acetyl-CoA carboxylase (1995), Eur. J. Biochem., 231, 192-198.
[Dehaye 1994] Dehaye, L.; Alban, C.; Job, C.; Douce, R.; Job, D. Kinetics of the two forms of acetyl-CoA carboxylase from Pisum sativum. Correlation of the substrate specificity of the enzymes and sensitivity towards aryloxyphenoxypropionate herbicides (1994), Eur. J. Biochem., 225, 1113-1123.
[Bailey 1995] Bailey, A.; Keon, J.; Owen, J.; Hargreaves, J. The ACC1 gene, encoding acetyl-CoA carboxylase, is essential for growth in Ustilago maydis (1995), Mol. Gen. Genet., 249, 191-201.
[Roesler 1994] Roesler, K.R.; Shorrosh, B.S.; Ohlrogge, J.B. Structure and expression of an Arabidopsis acetyl-coenzyme A carboxylase gene (1994), Plant Physiol., 105, 611-617.
[Al-Feel 1992] Al-Feel, W.; Chirala, S.S.; Wakil, S.J. Cloning of the yeast FAS3 gene and primary structure of yeast acetyl-CoA carboxylase (1992), Proc. Natl. Acad. Sci. USA, 89, 4538-4538.
[Abu-Elheiga 1997] Abu-Elheiga, L.; Almarza-Ortega, D.B.; Baldini, A.; Wakil, S.J. Human acetyl-CoA carboxylase 2. Molecular cloning, characterization, chromosomal mapping, and evidence for two isoforms (1997), J. Biol. Chem., 272, 10669-10677.
[Herbert 1994] Herbert, D.; Alban, C.; Cole, D.J.; Pallett, K.E.; Harwood, J.L. Characteristics of two forms of acetyl-CoA carboxylase from maize leaves (1994), Biochem. Soc. Trans., 22, 261S.
[Park 2002] Park, H.; Kaushik, V.K.; Constant, S.; Prentki, M.; Przybytkowski, E.; Ruderman, N.B.; Saha, A.K. Coordinate regulation of malonyl-CoA decarboxylase, sn-glycerol-3-phosphate acyltransferase, and acetyl-CoA carboxylase by AMP-activated protein kinase in rat tissues in response to exercise (2002), J. Biol. Chem., 277, 32571-32577.
[Atkinson 2002] Atkinson, L.L.; Kelly, S.E.; Russell, J.C.; Bar-Tana, J.; Lopaschuk, G.D. MEDICA 16 inhibits hepatic acetyl-CoA carboxylase and reduces plasma triacylglycerol levels in insulin-resistant JCR: LA-cp rats (2002), Diabetes, 51, 1548-1555.
[Hugler 2003] Hugler, M.; Krieger, R.S.; Jahn, M.; Fuchs, G. Characterization of acetyl-CoA/propionyl-CoA carboxylase in Metallosphaera sedula. Carboxylating enzyme in the 3-hydroxypropionate cycle for autotrophic carbon fixation (2003), Eur. J. Biochem., 270, 736-744.
[Kimura 2000] Kimura, Y.; Miyake, R.; Tokumasu, Y.; Sato, M. Molecular cloning and characterization of two genes for the biotin carboxylase and carboxyltransferase subunits of acetyl coenzyme A carboxylase in Myxococcus xanthus (2000), J. Bacteriol., 182, 5462-5469.
[Boone 2000] Boone, A.N.; Chan, A.; Kulpa, J.E.; Brownsey, R.W. Bimodal activation of acetyl-CoA carboxylase by glutamate (2000), J. Biol. Chem., 275, 10819-10825.
[Zhang 2001] Zhang, Y.; Yin, L.; Hillgartner, F.B. Thyroid hormone stimulates acetyl-CoA carboxylase-a transcription in hepatocytes by modulating the composition of nuclear receptor complexes bound to a thyroid hormone response element (2001), J. Biol. Chem., 276, 974-983.
[Reverdatto 1999] Reverdatto, S.; Beilinson, V.; Nielsen, N.C. A multisubunit acetyl coenzyme A carboxylase from soybean (1999), Plant Physiol., 119, 961-978.
[Focke 2003] Focke, M.; Gieringer, E.; Schwan, S.; Jaensch, L.; Binder, S.; Braun, H.P. Fatty acid biosynthesis in mitochondria of grasses: Malonyl-coenzyme A is generated by a mitochondrial-localized acetyl-coenzyme A carboxylase (2003), Plant Physiol., 133, 875-884.
[Tomas 2002] Tomas, E.; Tsao, T.S.; Saha, A.K.; Murrey, H.E.; Zhang Cc, C.; Itani, S.I.; Lodish, H.F.; Ruderman, N.B. Enhanced muscle fat oxidation and glucose transport by ACRP30 globular domain: acetyl-CoA carboxylase inhibition and AMP-activated protein kinase activation (2002), Proc. Natl. Acad. Sci. USA, 99, 16309-16313.
[Weatherly 2004] Weatherly, S.C.; Volrath, S.L.; Elich, T.D. Expression and characterization of recombinant fungal acetyl-CoA carboxylase and isolation of a soraphen-binding domain (2004), Biochem. J., 380, 105-110.
[Diacovich 2004] Diacovich, L.; Mitchell, D.L.; Pham, H.; Gago, G.; Melgar, M.M.; Khosla, C.; Gramajo, H.; Tsai, S.C. Crystal structure of the beta-subunit of acyl-CoA carboxylase: structure-based engineering of substrate specificity (2004), Biochemistry, 43, 14027-14036.
[Dunn 2004] Dunn, M.F.; Araiza, G.; Mora, J. Biochemical characterization of a Rhizobium etli monovalent cation-stimulated acyl-coenzyme A carboxylase with a high substrate specificity constant for propionyl-coenzyme A (2004), Microbiology, 150, 399-406.
[Shen 2004] Shen, Y.; Volrath, S.L.; Weatherly, S.C.; Elich, T.D.; Tong, L. A mechanism for the potent inhibition of eukaryotic acetyl-coenzyme A carboxylase by soraphen A, a macrocyclic polyketide natural product (2004), Mol. Cell, 16, 881-891.
[Barber 2005] Barber, M.C.; Price, N.T.; Travers, M.T. Structure and regulation of acetyl-CoA carboxylase genes of metazoa (2005), Biochim. Biophys. Acta, 1733, 1-28.
[Sasaki 2004] Sasaki, Y.; Nagano, Y. Plant acetyl-CoA carboxylase: structure, biosynthesis, regulation, and gene manipulation for plant breeding (2004), Biosci. Biotechnol. Biochem., 68, 1175-1184.
[Tong 2005] Tong, L. Acetyl-coenzyme A carboxylase: crucial metabolic enzyme and attractive target for drug discovery (2005), Cell. Mol. Life Sci., 62, 1784-1803.
[Baud 2004] Baud, S.; Bellec, Y.; Miquel, M.; Bellini, C.; Caboche, M.; Lepiniec, L.; Faure, J.D.; Rochat, C. Gurke and pasticcino3 mutants affected in embryo development are impaired in acetyl-CoA carboxylase (2004), EMBO Rep., 5, 515-520.
[Hoja 2004] Hoja, U.; Marthol, S.; Hofmann, J.; Stegner, S.; Schulz, R.; Meier, S.; Greiner, E.; Schweizer, E. HFA1 encoding an organelle-specific acetyl-CoA carboxylase controls mitochondrial fatty acid synthesis in Saccharomyces cerevisiae (2004), J. Biol. Chem., 279, 21779-21786.
[James 2004] James, E.S.; Cronan, J.E. Expression of two Escherichia coli acetyl-CoA carboxylase subunits is autoregulated (2004), J. Biol. Chem., 279, 2520-2527.
[Freiberg 2004] Freiberg, C.; Brunner, N.A.; Schiffer, G.; Lampe, T.; Pohlmann, J.; Brands, M.; Raabe, M.; Habich, D.; Ziegelbauer, K. Identification and characterization of the first class of potent bacterial acetyl-CoA carboxylase inhibitors with antibacterial activity (2004), J. Biol. Chem., 279, 26066-26073.
[Lee 2004] Lee, S.S.; Jeong, W.J.; Bae, J.M.; Bang, J.W.; Liu, J.R.; Harn, C.H. Characterization of the plastid-encoded carboxyltransferase subunit (accD) gene of potato (2004), Mol. Cells, 17, 422-429.
[Klaus 2004] Klaus, D.; Ohlrogge, J.B.; Neuhaus, H.E.; Dormann, P. Increased fatty acid production in potato by engineering of acetyl-CoA carboxylase (2004), Planta, 219, 389-396.
[Zhang 2004a] Zhang, H.; Tweel, B.; Tong, L. Molecular basis for the inhibition of the carboxyltransferase domain of acetyl-coenzyme-A carboxylase by haloxyfop and diclofop (2004), Proc. Natl. Acad. Sci. USA, 101, 5910-5915.
[Oh 2005] Oh, W.; Abu-Elheiga, L.; Kordari, P.; Gu, Z.; Shaikenov, T.; Chirala, S.S.; Wakil, S.J. Glucose and fat metabolism in adipose tissue of acetyl-CoA carboxylase 2 knockout mice (2005), Proc. Natl. Acad. Sci. USA, 102, 1384-1389.
[Zhang 2006] Zhang, X.Q.; Powles, S.B. Six amino acid substitutions in the carboxyl-transferase domain of the plastidic acetyl-CoA carboxylase gene are linked with resistance to herbicides in a Lolium rigidum population (2006), New Phytol., 172, 636-645.
[Yu 2007] Yu, Q.; Collavo, A.; Zheng, M.Q.; Owen, M.; Sattin, M.; Powles, S.B. Diversity of acetyl-coenzyme A carboxylase mutations in resistant Lolium populations: evaluation using clethodim (2007), Plant Physiol., 145, 547-558.
[Ray 2009] Ray, H.; Suau, F.; Vincent, A.; Dalla Venezia, N. Cell cycle regulation of the BRCA1/acetyl-CoA-carboxylase complex (2009), Biochem. Biophys. Res. Commun., 378, 615-619.
[Shinde 2008] Shinde, P.; Srivastava, S.K.; Odedara, R.; Tuli, D.; Munshi, S.; Patel, J.; Zambad, S.P.; Sonawane, R.; Gupta, R.C.; Chauthaiwale, V.; Dutt, C. Synthesis of spiro[chroman-2,4-piperidin]-4-one derivatives as acetyl-CoA carboxylase inhibitors (2008), Bioorg. Med. Chem. Lett., 19, 949-953.
[Gybina 2008] Gybina, A.A.; Prohaska, J.R. Copper deficiency results in AMP-activated protein kinase activation and acetyl-CoA carboxylase phosphorylation in rat cerebellum (2008), Brain Res., 1204, 69-76.
[Ronnebaum 2008] Ronnebaum, S.M.; Joseph, J.W.; Ilkayeva, O.; Burgess, S.C.; Lu, D.; Becker, T.C.; Sherry, A.D.; Newgard, C.B. Chronic suppression of acetyl-CoA carboxylase 1 in beta-cells impairs insulin secretion via inhibition of glucose rather than lipid metabolism (2008), J. Biol. Chem., 283, 14248-14256.
[Cao 2008] Cao, C.; Lu, S.; Kivlin, R.; Wallin, B.; Card, E.; Bagdasarian, A.; Tamakloe, T.; Chu, W.M.; Guan, K.L.; Wan, Y. AMP-activated protein kinase contributes to UV- and H2O2-induced apoptosis in human skin keratinocytes (2008), J. Biol. Chem., 283, 28897-28908.
[Federica 2008] Federica, S.; Francesco, N.; Giovanna, D.M.; Carmela, S.M.; Gennaro, C.; Carmela, T.; Bianca, M. Identification of novel single nucleotide polymorphisms in promoter III of the acetyl-CoA carboxylase-{alpha} gene in goats affecting milk production traits (2008), J. Hered., 100, 386-389.
[Cesquini 2008] Cesquini, M.; Stoppa, G.R.; Prada, P.O.; Torsoni, A.S.; Romanatto, T.; Souza, A.; Saad, M.J.; Velloso, L.A.; Torsoni, M.A. Citrate diminishes hypothalamic acetyl-CoA carboxylase phosphorylation and modulates satiety signals and hepatic mechanisms involved in glucose homeostasis in rats (2008), Life Sci., 82, 1262-1271.
[Delye 2008] Delye, C.; Matejicek, A.; Michel, S. Cross-resistance patterns to ACCase-inhibiting herbicides conferred by mutant ACCase isoforms in Alopecurus myosuroides Huds. (black-grass), re-examined at the recommended herbicide field rate (2008), Pest Manag. Sci., 64, 1179-1186.
[Petit 2010] Petit, C.; Bay, G.; Pernin, F.; Delye, C. Prevalence of cross- or multiple resistance to the acetyl-coenzyme A carboxylase inhibitors fenoxaprop, clodinafop and pinoxaden in black-grass (Alopecurus myosuroides Huds.) in France (2010), Pest Manag. Sci., 66, 168-177.
[Spencer 2011] Spencer, C.M.; Schafer, X.L.; Moorman, N.J.; Munger, J. Human cytomegalovirus induces the activity and expression of acetyl-coenzyme A carboxylase, a fatty acid biosynthetic enzyme whose inhibition attenuates viral replication (2011), J. Virol., 85, 5814-5824.
[Vigueira 2011] Vigueira, P.A.; Paul, K.S. Requirement for acetyl-CoA carboxylase in Trypanosoma brucei is dependent upon the growth environment (2011), Mol. Microbiol., 80, 117-132.
[Li 2011] Li, X.; Ilarslan, H.; Brachova, L.; Qian, H.R.; Li, L.; Che, P.; Wurtele, E.S.; Nikolau, B.J. Reverse-genetic analysis of the two biotin-containing subunit genes of the heteromeric acetyl-coenzyme A carboxylase in Arabidopsis indicates a unidirectional functional redundancy (2011), Plant Physiol., 155, 293-314.
[Chuakrut 2003a] Chuakrut, S.; Arai, H.; Ishii, M.; Igarashi, Y. Characterization of a bifunctional archaeal acyl coenzyme A carboxylase (2003), J. Bacteriol., 185, 938-947.
[Rajamohan 2011] Rajamohan, F.; Marr, E.; Reyes, A.R.; Landro, J.A.; Anderson, M.D.; Corbett, J.W.; Dirico, K.J.; Harwood, J.H.; Tu, M.; Vajdos, F.F. Structure-guided inhibitor design for human acetyl-coenzyme A carboxylase by interspecies active site conversion (2011), J. Biol. Chem., 286, 41510-41519.
[Hwang 2014] Hwang, I.W.; Makishima, Y.; Kato, T.; Park, S.; Terzic, A.; Park, E.Y. Human acetyl-CoA carboxylase 2 expressed in silkworm Bombyx mori exhibits posttranslational biotinylation and phosphorylation (2014), Appl. Microbiol. Biotechnol., 98, 8201-8209 .
[Chuakrut 2003b] Chuakrut, S.; Arai, H.; Ishii, M.; Igarashi, Y. Characterization of a bifunctional archaeal acyl coenzyme A carboxylase (2003), J. Bacteriol., 185, 938-947 .
[Wei 2015] Wei, J.; Tong, L. Crystal structure of the 500-kDa yeast acetyl-CoA carboxylase holoenzyme dimer (2015), Nature, 526, 723-727 .